Organism: Homo sapiens
Assembly: Heterododecamer

Components:
1. zinc(2+) (CHEBI:29105), 3 copies
2. SYNE4 (Nesprin-4, UniProt Q8N205), 6 copies
3. SUN2 (SUN domain-containing protein 2, UniProt Q9UH99), 6 copies

PDB structures: 6WMD
Evidence: physical interaction evidence used in manual assertion (ECO:0000353); intact:EBI-42472357
References: PMID 33393904, PMID 22632968, PMID 33058875

Complex: LINC complex, SUN2-SYNE4 variant
Complex Portal accession: CPX-7674
Also called: SUN2-Nesprin4 complex; SUN2-KASH4 complex; Linker of Nucleoskeleton and Cytoskeleton complex

Forms immediately below the outer nuclear membrane and traverses the nuclear envelope to mechanically couple cytoskeletal and nuclear components across the nuclear envelope, allowing the transmission of force. SYNE4 interacts with the motor protein kinesin and consequently, with the microtubule network.

Properties: Forms a 6:6 complex in which two constituent 3:3 complexes, two SUN trimers and three KASH dimers, are joined by a hinge formed by SUN's trimeric C-terminal heads interacting head-to-head..SUN proteins cross the approximately 50 nm peri-nuclear space and the inner nuclear membrane, enabling their N-termini to bind to nuclear structures. KASH domain proteins cross the outer nuclear membrane and have large cytoplasmic extensions to enable their N-termini to bind to the cytoskeleton. Higher order assemblies allow the formation of a branched LINC complex network. The 6:6 SUN-SYNE4 complex is further linked by three interface spanning zinc-sites, each coordinated by opposing SYNE4 molecules.

Gene Ontology: meiotic nuclear membrane microtubule tethering complex (GO:0034993); cytoskeleton-nuclear membrane anchor activity (GO:0140444)